MNXR154625: Oxidation of cyclosporine to AM1 in hepatocytes

Reaction: cyclosporin A (MNXM1371321) + H(+) (MNXM1) + O2 (MNXM735438) + NADPH (MNXM738702) = NADP(+) (MNXM5) + cyclosporin A metabolite M17 (MNXM744613) + H2O (WATER)
Mass and charge balanced.

The same reaction in each source database:
- BiGG AM1CSAhr (Oxidation of cyclosporine to AM1 in hepatocytes): H2O H2O + Nicotinamide adenine dinucleotide phosphate + AM1 (cyclosporine) = H+ + Nicotinamide adenine dinucleotide phosphate - reduced + O2 O2 + Cyclosporine
- VMH AM1CSAhr: O2 + h + Nicotinamide adenine dinucleotide phosphate - reduced + cyclosporine => Water + Nicotinamide adenine dinucleotide phosphate + AM1 (cyclosporine)
